RHEA:13037: adenosine-phosphate deaminase

Enzyme classification: EC 3.5.4.17, adenosine-phosphate deaminase; EC 3.5.4.18, ATP deaminase
Equation: ATP + H2O + H(+) = ITP + NH4(+)
Left side:
- ATP [ATP(4−)]: CHEBI:30616; formula C10H12N5O13P3, charge -4; SMILES Nc1ncnc2c1ncn2[C@@H]1O[C@H](COP(=O)([O-])OP(=O)([O-])OP(=O)([O-])[O-])[C@@H](O)[C@H]1O
- H2O [water]: CHEBI:15377; formula H2O, charge 0; SMILES O
- H(+) [hydron]: CHEBI:15378; formula H, charge 1; SMILES [H+]
Right side:
- ITP [ITP(4−)]: CHEBI:61402; formula C10H11N4O14P3, charge -4; SMILES O=c1[nH]cnc2c1ncn2[C@@H]1O[C@H](COP(=O)([O-])OP(=O)([O-])OP(=O)([O-])[O-])[C@@H](O)[C@H]1O
- NH4(+) [ammonium]: CHEBI:28938; formula H4N, charge 1; SMILES [NH4+]
Reaction SMILES (left to right): NC1=NC=NC2=C1N=CN2[C@@H]1O[C@H](COP(=O)([O-])OP(=O)([O-])OP(=O)([O-])[O-])[C@@H](O)[C@H]1O.[H]O[H].[H+]>>O=C1NC=NC2=C1N=CN2[C@@H]1O[C@H](COP(=O)([O-])OP(=O)([O-])OP(=O)([O-])[O-])[C@@H](O)[C@H]1O.[H][N+]([H])([H])[H]
Status: approved, chemically balanced.
Cross-references: MetaCyc ATP-DEAMINASE-RXN; KEGG R00088

Literature: PMID:5773435, PMID:6048966, PMID:5940938
